EC 3.4.21.B40: kallikrein 9 (BRENDA)
Reaction: proteolytic cleavage of polypeptides, preferential cleavage site at paired basic amino acid residues
Class: Hydrolases > Acting on peptide bonds (peptidases) > Serine endopeptidases
Synonyms: EGF-binding protein, EGF-BP, EGF-BP C, epidermal growth factor urogastrone, epidermal growth factor-binding protein, epidermal growth factor-binding protein type C, GK-9, high molecular weight epidermal growth factor, hk9, HMW-EGF, human tissue kallikrein 9, K9, kallikrein 9, kallikrein-related peptidase 9, KLK-S3, KLK9, mGK-9, mK9, mouse kallikrein 9, S01.307, S3 kallikrein, SEV, submandibular enzymatic vasocontrictor, tissue kallikrein

Protein in Homo sapiens: KLK9 (Q9UKQ9) (KLK9 (Q9UKQ9): precursor; KLK9 (Q9UKQ9): gene KLK-L3 or KLK9) [Boeckmann 2003]; studied in [Tan 2006]; 3 different transcripts due to different start codons [Memari 2006]; KLK9 (Q9UKQ9) [Filippou 2017a, Filippou 2017b]
Substrates and products in Homo sapiens: AAPF-7-amido-4-methylcoumarin + H2O -> AAPF + 7-amino-4-methylcoumarin (15% activity compared to LLVY-7-amido-4-methylcoumarin) [Filippou 2017a]; LLVY-7-amido-4-methylcoumarin + H2O -> LLVY + 7-amino-4-methylcoumarin (preferred substrate) [Filippou 2017a]; midkine + H2O -> ? [Filippou 2017a]; the enzyme has strong preference for tyrosine over phenylalanine at the P1 cleavage position [Filippou 2017a]; tissue kallikrein 10 + H2O -> ? [Filippou 2017a]
Metals and ions in Homo sapiens: Ca2+ (about 180% activity at 25 mM) [Filippou 2017a]; Mg2+ (about 220% activity at 12.5 mM) [Filippou 2017a]; Na+ has no significant effect on the enzyme activity [Filippou 2017a]
Inhibitors (-) in Homo sapiens: Aprotinin (16% inhibition at 0.001 mM) [Filippou 2017a]; leupeptin (38% inhibition at 0.001 mM) [Filippou 2017a]; EDTA alone does not have any inhibitory effect on the enzyme activity [Filippou 2017a]; phenylmethylsulfonyl fluoride (almost complete inhibition at 10 mM) [Filippou 2017a]; serpin A3 (most potent serpin inhibitor, complete inhibition at 0.001 mM) [Filippou 2017a]; serpin A5 (about 40% inhibition at 0.001 mM) [Filippou 2017a]; serpin C1 (about 60% inhibition at 0.001 mM) [Filippou 2017a]; serpin F2 (about 35% inhibition at 0.001 mM) [Filippou 2017a]; Zn2+ (reversible inhibition. 5 mM ZnCl2 almost completely abolishes the enzyme activity. EDTA (final concentration of 50 mM) completely reverses the Zn2+ inhibition) [Filippou 2017a]
KM in Homo sapiens: 0.07 mM for LLVY-7-amido-4-methylcoumarin (at pH 8.0 and 37°C) [Filippou 2017a]
kcat/KM in Homo sapiens: 3.34 mM-1 s-1 for LLVY-7-amido-4-methylcoumarin (at pH 8.0 and 37°C) [Filippou 2017a]
Specific activity in Homo sapiens: 0.298 µmol/min/mg (with LLVY-7-amido-4-methylcoumarin as substrate, at pH 8.0 and 37°C) [Filippou 2017a]
Source tissue in Homo sapiens: seminal vesicle [Memari 2006]; testis [Memari 2006]; HaCaT cell [Filippou 2017a]; SCC-9 cell [Filippou 2017a]
Post-translational modification in Homo sapiens: glycoprotein [Filippou 2017a]
Subunits in Homo sapiens: x * 25000, deglycosylated protein, SDS-PAGE [Filippou 2017a]; x * 27500, calculated from amino acid sequence [Filippou 2017a]; x * 42000, glycosylated protein, SDS-PAGE [Filippou 2017a]
Molecular weight in Homo sapiens: 45000 Da (SDS-PAGE) [Memari 2006]
pH optimum in Homo sapiens: 8 [Filippou 2017a]
pH range in Homo sapiens: 7-10 (more than 40% activity between pH 7.0 and 10.0) [Filippou 2017a]
Thermal stability in Homo sapiens: 37 °C (at 37°C, the enzyme retains about 75% and 50% activity after 6-12 h and 48 h, respectively) [Filippou 2017a]
Cloning in Homo sapiens: His-tag fuision protein, expression in Escherichia coli BL21(DE3) [Memari 2006]; expressed in Expi293 cells [Filippou 2017a]
Purification in Homo sapiens: Ni-affinity chromatography to homogeneity [Memari 2006]; Mono Q column chromatography and Viva C4 column chromatography [Filippou 2017a]
Application in Homo sapiens: diagnostics (the ELISAs for free and bound forms of KLK9 may be highly useful for the detection of KLK9 in a broad range of biological samples, thus enabling the clarification of KLK9 function and use as a potential disease biomarker) [Filippou 2017b]
Names used in Homo sapiens: kallikrein 9 [Tan 2006]; KLK9 [Tan 2006, Memari 2006, Filippou 2017a, Filippou 2017b]; hk9 [Memari 2006]; human tissue kallikrein 9 [Memari 2006]; tissue kallikrein 9 [Filippou 2017a]
Organism in Homo sapiens: 3 different transcripts due to different start codons [Tan 2006]

Protein in Mus musculus: Klk1b9 (P15949) (gene KLK9, glandula kallikrein K9 precursor) [Boeckmann 2003]; 8-10 weeks old male ICR mice [Kikkawa 1998]; studied in [Chao 2004]
Reaction and mechanism in Mus musculus: proteolytic cleavage of polypeptides, preferential cleavage site at paired basic amino acid residues (preference for Xaa-Arg-Arg- motif) [Kikkawa 1998]
Natural substrates and products in Mus musculus: polypeptide + H2O -> peptides [Kikkawa 1998]; pre-[epidermal growth factor] + H2O -> epidermal growth factor + ? [Chao 2004]
Substrates and products in Mus musculus: benzyloxycarbonyl-Arg-Val-Arg-Arg-4-methyl-coumaryl-7-amide + H2O -> benzyloxycarbonyl-Arg-Val-Arg-Arg + 7-amino-4-methylcoumarin (low activity) [Kikkawa 1998]; benzyloxycarbonyl-Gln-Arg-Arg-4-methyl-coumaryl-7-amide + H2O -> benzyloxycarbonyl-Gln-Arg-Arg + 7-amino-4-methylcoumarin [Kikkawa 1998]; benzyloxycarbonyl-Glu-Lys-Lys-4-methyl-coumaryl-7-amide + H2O -> benzyloxycarbonyl-Glu-Lys-Lys + 7-amino-4-methylcoumarin (low activity) [Kikkawa 1998]; benzyloxycarbonyl-Leu-Lys-Arg-4-methyl-coumaryl-7-amide + H2O -> benzyloxycarbonyl-Leu-Lys-Arg + 7-amino-4-methylcoumarin [Kikkawa 1998]; prorenin 2 + H2O -> renin 2 + ? (recombinant substrate, enzymatically inactive proform; product: product is the enzymatically active enzyme form) [Kikkawa 1998]; prorenin 2 + H2O -> renin 2 + ? (specific for mouse prorenin 2 from submandibular gland; product: product is the enzymatically active enzyme form) [Kikkawa 1998]; Pyr-Arg-Tyr-Lys-Arg-4-methyl-coumaryl-7-amide + H2O -> Pyr-Arg-Tyr-Lys-Arg + 7-amino-4-methylcoumarin (best substrate) [Kikkawa 1998]; D-Val-Leu-Arg-NHPhNO2 -> ? [Chao 2004]; L-kininogen + H2O -> kinin + ? [Chao 2004]; Nalpha-benzoyl-L-arginine ethyl ester -> ? [Chao 2004]; Nalpha-p-Tosyl-L-arginine methyl ester -> ? [Chao 2004]
Specific activity in Mus musculus: 0.0005 µmol/min/mg (purified enzyme, substrate Pyr-Arg-Tyr-Lys-Arg-4-methyl-coumaryl-7-amide) [Kikkawa 1998]
Source tissue in Mus musculus: submandibular gland [Kikkawa 1998, Chao 2004]
Subunits in Mus musculus: heterodimer (1 * 7000 + 1 * 10000, reducing SDS-PAGE) [Chao 2004]
Molecular weight in Mus musculus: 7000 Da (1 * 7000 + 1 * 10000, reducing SDS-PAGE) [Chao 2004]; 10000 Da (1 * 7000 + 1 * 10000, reducing SDS-PAGE) [Chao 2004]; 17000 Da (SDS-PAGE) [Chao 2004]
pH optimum in Mus musculus: 7.5 (assay at) [Kikkawa 1998]; 8.5 [Chao 2004]
Temperature optimum in Mus musculus: 37 °C (assay at) [Kikkawa 1998]
Names used in Mus musculus: EGF-BP C [Boeckmann 2003]; epidermal growth factor-binding protein type C [Boeckmann 2003]; GK-9 [Boeckmann 2003]; tissue kallikrein [Boeckmann 2003]; EGF-binding protein [Kikkawa 1998]; K9 [Kikkawa 1998]; EGF-BP [Chao 2004]; epidermal growth factor urogastrone [Chao 2004]; epidermal growth factor-binding protein [Chao 2004]; high molecular weight epidermal growth factor [Chao 2004]; HMW-EGF [Chao 2004]; mGK-9 [Chao 2004]; mK9 [Chao 2004]; mouse kallikrein 9 [Chao 2004]

Protein in Rattus norvegicus: Klk9 (P07647) (gene KLK9, submandibular glandular kallikrein 9 precursor) [Boeckmann 2003]; studied in [El Moujahed 1997, Yamada 2006]
Natural substrates and products in Rattus norvegicus: polypeptide + H2O -> peptides [El Moujahed 1997]
Substrates and products in Rattus norvegicus: 2-aminobenzoyl-TSVIRRVQ-ethylenediamine + H2O -> ? [El Moujahed 1997]; o-aminobenzoyl-SVIRRVQ-ethylenediamine + H2O -> ? [El Moujahed 1997]; o-aminobenzoyl-TSVIRRPQ-ethylenediamine + H2O -> ? [El Moujahed 1997]; gurmarin + H2O -> ? [Yamada 2006]; rK9 is able to accommodate aromatic residues in position P1, and prefer a prolyl and hydrophobic residues in position P2' [Yamada 2006]; p-toluenesulfonyl-L-arginine methyl ester + H2O -> p-toluenesulfonyl-L-arginine + methyl alcohol [Yamada 2006]
KM in Rattus norvegicus: 0.0016 mM for o-aminobenzoyl-TSVIRRVQ-ethylenediamine (o-aminobenzoyl-TSVIRRVQ-ethylenediamine) [El Moujahed 1997]
Source tissue in Rattus norvegicus: saliva [Yamada 2006]
Purification in Rattus norvegicus: DEAE column chromatography [Yamada 2006]
Names used in Rattus norvegicus: KLK-S3 [Boeckmann 2003]; S3 kallikrein [Boeckmann 2003]; SEV [Boeckmann 2003]; submandibular enzymatic vasocontrictor [Boeckmann 2003]; tissue kallikrein [Boeckmann 2003]; K9 [El Moujahed 1997]; kallikrein 9 (has chymotrypsin-like substrate specificity in addition to trypsin-like specificity) [Yamada 2006]

Protein in Canis lupus familiaris: KLK9 (D2IJT6) (three isozymes, encoded by (CANFA)KLK9 genes) [Angelopoulou 2010]
Source tissue in Canis lupus familiaris: isozyme 1 shows a wide tissue distribution. The isozyme expression levels do vary between healthy and cancer tissue, overview [Angelopoulou 2010]
Cloning in Canis lupus familiaris: gene (CANFA)KLK9, DNA and amino acid sequence determination and analysis, genetic structure and splicing events, overview. Sequence comparison with the human gene, detailed overview [Angelopoulou 2010]
Names used in Canis lupus familiaris: kallikrein-related peptidase 9 [Angelopoulou 2010]; KLK9 [Angelopoulou 2010]

References:
[Boeckmann 2003] Boeckmann, B.; Bairoch, A.; Apweiler, R.; Blatter, M.C.; Estreicher, A.; Gasteiger, E.; Martin M.J.; Michoud, K.; O'Donovan, C.; Phan, I.; Pilbout, S.; Schneider, M. The SWISS-PROT protein knowledgebase and its supplement TrEMBL (2003), Nucleic Acids Res., 31, 365-370.
[Kikkawa 1998] Kikkawa, Y.; Yamanaka, N.; Tada, J.; Kanamori, N.; Tsumura, K.; Hosoi, K. Prorenin processing and restricted endoproteolysis by mouse tissue kallikrein family enzymes (mK1, mK9, mK13, and mK22) (1998), Biochim. Biophys. Acta, 1382, 55-64.
[El Moujahed 1997] El Moujahed, A.; Brillard-Bourdet, M.; Juliano, M.A.; Moreau, T.; Chagas, J.R.; Gutman, N.; Prado, E.S.; Gauthier, F. Kininogen-derived fluorogenic substrates for investigating the vasoactive properties of rat kallikreins. Identification of a T-kinin-releasing rat kallikrein (1997), Eur. J. Biochem., 247, 652-658.
[Tan 2006] Tan, O.L.; Whitbread, A.K.; Clements, J.A.; Dong, Y. Kallikrein-related peptidase (KLK) family mRNA variants and protein isoforms in hormone-related cancers: do they have a function? (2006), Biol. Chem., 387, 697-705.
[Memari 2006] Memari, N.; Grass, L.; Nakamura, T.; Karakucuk, I.; Diamandis, E.P. Human tissue kallikrein 9: production of recombinant proteins and specific antibodies (2006), Biol. Chem., 387, 733-740.
[Chao 2004] Chao, J. Mouse kallikrein 9, epidermal growth factor-binding protein (2004), Handbook of Proteolytic Enzymes (Barrett, A. J. , Rawlings, N. D. , Woessner, J. F. , eds. )Academic Press, 2, 1602-1603.
[Yamada 2006] Yamada, A.; Nakamura, Y.; Sugita, D.; Shirosaki, S.; Ohkuri, T.; Katsukawa, H.; Nonaka, K.; Imoto, T.; Ninomiya, Y. Induction of salivary kallikreins by the diet containing a sweet-suppressive peptide, gurmarin, in the rat (2006), Biochem. Biophys. Res. Commun., 346, 386-392.
[Angelopoulou 2010] Angelopoulou, K.; Karagiannis, G.S. The canine kallikrein-related peptidases 9 and 10: structural characterization and expression in mammary cancer (2010), Mamm. Genome, 20, 758-767.
[Filippou 2017a] Filippou, P.S.; Farkona, S.; Brinc, D.; Yu, Y.; Prassas, I.; Diamandis, E.P. Biochemical and functional characterization of the human tissue kallikrein 9 (2017), Biochem. J., 474, 2417-2433 .
[Filippou 2017b] Filippou, P.; Korbakis, D.; Farkona, S.; Soosaipillai, A.; Karakosta, T.; Diamandis, E.P. A new enzyme-linked immunosorbent assay (ELISA) for human free and bound kallikrein 9 (2017), Clin. Proteomics, 14, 4 .